One subsystem of OptFlux repository model iMF721, a genome-scale metabolic model of an organism that the file does not name: 19 reactions and 19 genes.
The model file names no subsystems; reactions are grouped by the subsystem or pathway that their identifiers have in BiGG, VMH, KEGG or MetaCyc, so a group may be only a fragment of its pathway.

reaction | equation | compartment | EC | gene rule | PMID
serine O-acetyltransferase | Acetyl-CoA + L-Serine <-> CoA + O-Acetyl-L-serine | cytosol | 2.3.1.30 | PSHAa0645 | -
O3-Acetyl-L-serine acetate-lyase (adding hydrogen sulfide) | H2S + O-Acetyl-L-serine <-> Acetate + H+ + L-Cysteine | cytosol | 2.5.1.65 | PSHAa1918 | -
O-Acetyl-L-homoserine acetate-lyase (adding methanethiol) | H2S2O3 + O-Acetyl-L-homoserine + trdrd <-> Acetate + Sulfite + Homocysteine + trdox | cytosol | 2.5.1.49 | PSHAb0477 | -
O-Acetyl-L-homoserine succinate-lyase (adding cysteine) | L-Cysteine + O-Acetyl-L-homoserine <-> Acetate + Cystathionine + H+ | cytosol | 2.5.1.49 | PSHAa2723 | -
O-Acetyl-L-homoserine acetate-lyase (adding methanethiol) | H2S + O-Acetyl-L-homoserine <-> Acetate + H+ + Homocysteine | cytosol | 2.5.1.49 | PSHAb0477 | -
5-Methyltetrahydropteroyltri-L-glutamate:L-homocysteine | Homocysteine + 5-Methyltetrahydropteroyltri-L-glutamate <-> L-Methionine + Tetrahydropteroyltri-L-glutamate | cytosol | 2.1.1.14 | PSHAa1470 | -
ATP:L-methione S-adenosyltransferase | H2O + ATP + L-Methionine -> Phosphate + PPi + S-Adenosyl-L-methionine | cytosol | 2.5.1.6 | PSHAa0670 | -
S-Adenosyl-L-methionine carboxy-lyase | S-Adenosyl-L-methionine + H+ <-> CO2 + S-Adenosylmethioninamine | cytosol | 4.1.1.50 | PSHAa0199 | -
S-Adenosylmethioninamine:putrescine 3-aminopropyltransferase | Putrescine + S-Adenosylmethioninamine <-> H+ + 5-Methylthioadenosine + Spermidine | cytosol | 2.5.1.16 | PSHAa0232 | -
S-Adenosylmethioninamine:putrescine 3-aminopropyltransferase | Spermidine + S-Adenosylmethioninamine <-> H+ + 5-Methylthioadenosine + Spermine | cytosol | 2.5.1.16, 2.5.1.22 | PSHAa2847 | -
5-Methyltetrahydrofolate:L-homocysteine S-methyltransferase | Homocysteine + 5-Methyltetrahydrofolate <-> L-Methionine + Tetrahydrofolate | cytosol | 2.1.1.14 | PSHAa2222 and PSHAa2223 | -
L-methionine:oxidized-thioredoxin S-oxidoreductase | H2O + L-Methionine + trdox <-> L-Methionine S-oxide + trdrd | cytosol | 1.8.4.13 | (PSHAa2274) or (PSHAa1243) or (PSHAa1444) | -
O-Succinyl-L-homoserine succinate-lyase (adding cysteine) | H2S + O-Succinyl-L-homoserine <-> Succinate + H+ + Homocysteine | cytosol | 2.5.1.48 | PSHAb0477 | -
O-Succinyl-L-homoserine succinate-lyase (adding cysteine) | H2O + O-Succinyl-L-homoserine <-> NH3 + Succinate + H+ + 2-Oxobutyrate | cytosol | 2.5.1.48 | PSHAa2723 | -
L-Cysteine L-homocysteine-lyase (deaminating) | H2O + L-Cysteine <-> NH3 + Pyruvate + H2S | cytosol | 4.4.1.1 | PSHAa1925 | -
S-Adenosyl-L-homocysteine homocysteinylribohydrolase | H2O + S-Adenosyl-homocysteine <-> Adenine + S-Ribosylhomocysteine | cytosol | 3.2.2.9 | PSHAa0547 | -
Acetyl-CoA:L-homoserine O-acetyltransferase | Acetyl-CoA + L-Homoserine -> CoA + O-Acetyl-L-homoserine | cytosol | 2.3.1.31 | PSHAa2945 | -
Succinyl-CoA:L-homoserine O-succinyltransferase | Succinyl-CoA + L-Homoserine <-> CoA + O-Succinyl-L-homoserine | cytosol | 2.3.1.46 | PSHAa2224 | -
S-Methyl-5-thio-D-ribulose-1-phosphate hydro-lyase | methylthioribulose-1-phosphate -> H2O + 2,3-diketo5-methylthio-1-phosphopentane | cytosol | 4.2.1.109 | PSHAa2922 | -

Subsystem: Cysteine and methionine metabolism